Pathway figure: Pathway representation for dopamine metabolism
Paper: Elucidating Conserved Transcriptional Networks Underlying Pesticide Exposure and Parkinson's Disease: A Focus on Chemicals of Epidemiological Relevance. Fangjie Cao, et al. Front Genet. 2018;9:701. PMC6355689, F3
Candidate Homo sapiens genes, from OCR of the figure and alias matching: TH, ALDH2, DDC, MAOA, MAOB, SLC18A2, ALDH1A1, COMT, SLC6A3, DRD2, DRD3, DRD5, DRD1

Caption: Pathway representation for dopamine metabolism. The darker the red color, the more frequent the association between the gene and the pesticides investigated. M, Maneb; P, Paraquat; R, Rotenone; D, Dieldrin; Z, Ziram.
